Organism: Homo sapiens
Category: Metabolite Pathway / Metabolic

Summary
Phosphatidylcholines (PC) are a class of phospholipids that incorporate a phosphocholine headgroup into a diacylglycerol backbone. They are the most abundant phospholipid in eukaryotic cell membranes and has both structural and signalling roles. In eukaryotes, there exist two phosphatidylcholine biosynthesis pathways: the Kennedy pathway and the methylation pathway. The Kennedy pathway begins with the direct phosphorylation of free choline into phosphocholine followed by conversion into CDP-choline and subsequently phosphatidylcholine. It is the major synthesis route in animals. The methylation pathway involves the 3 successive methylations of phosphatidylethanolamine to form phosphatidylcholine. The first reaction of the Kennedy pathway involves the cytosol-localized enzyme choline/ethanolamine kinase catalyzing the conversion of choline into phosphocholine. Second, choline-phosphate cytidylyltransferase, localized to the endoplasmic reticulum membrane, catalyzes the conversion of phosphocholine to CDP-choline. Last, choline/ethanolaminephosphotransferase catalyzes phosphatidylcholine biosynthesis from CDP-choline. It requires either magnesium or manganese ions as cofactors. A parallel Kennedy pathway forms phosphatidylethanolamine from ethanolamine - the only difference being a different enzyme, ethanolamine-phosphate cytidylyltransferase, catalyzing the second step. Phosphatidylethanolamine is also synthesized from phosphatidylserine in the mitochondrial membrane by phosphatidylserine decarboxylase. Phosphatidylethanolamine funnels into the methylation pathway in which phosphatidylethanolamine N-methyltransferase (PEMT) then catalyzes three sequential N-methylation steps to convert phosphatidylethanolamine to phosphatidylcholine. PEMT uses S-adenosyl-L-methionine as a methyl donor.

Reactions
1. PS(11M5/11D3) => PE(11M5/11D3) + Carbon dioxide; catalysed by Phosphatidylserine decarboxylase proenzyme (PISD)
2. PE(11M5/11D3) + S-Adenosylmethionine => S-Adenosylhomocysteine + PE-NMe(11M5/11D3); catalysed by Phosphatidylethanolamine N-methyltransferase (PEMT)
3. PE-NMe(11M5/11D3) + S-Adenosylmethionine => PE-NMe2(11M5/11D3) + S-Adenosylhomocysteine; catalysed by Phosphatidylethanolamine N-methyltransferase (PEMT); EC 2.1.1.71
4. PE-NMe2(11M5/11D3) + S-Adenosylmethionine => S-Adenosylhomocysteine + PC(11M5/11D3); catalysed by Phosphatidylethanolamine N-methyltransferase (PEMT); EC 2.1.1.71
5. Ethanolamine + Adenosine triphosphate => Adenosine diphosphate + Hydrogen Ion + O-Phosphoethanolamine; catalysed by Choline kinase alpha (CHKA); EC 2.7.1.82
6. Cytidine triphosphate + O-Phosphoethanolamine => CDP-Ethanolamine + Pyrophosphate; catalysed by Ethanolamine-phosphate cytidylyltransferase (PCYT2); EC 2.7.7.14
7. CDP-Ethanolamine + DG(11M5/11D3/0:0) => Cytidine monophosphate + PE(11M5/11D3); catalysed by Choline/ethanolaminephosphotransferase 1 (CEPT1)
8. Choline + Adenosine triphosphate => Adenosine diphosphate + Phosphorylcholine; catalysed by Choline kinase alpha (CHKA)
9. Cytidine triphosphate + Phosphorylcholine => CDP-Choline + Pyrophosphate; catalysed by Choline-phosphate cytidylyltransferase A (PCYT1A); EC 2.7.7.15
10. DG(11M5/11D3/0:0) + CDP-Choline => Cytidine monophosphate + Hydrogen Ion + PC(11M5/11D3); catalysed by Choline/ethanolaminephosphotransferase 1 (CEPT1)

Proteins
Phosphatidylethanolamine N-methyltransferase (PEMT, Q9UBM1); Phosphatidylserine decarboxylase proenzyme (PISD, Q9UG56); Ethanolamine-phosphate cytidylyltransferase (PCYT2, Q99447); Choline/ethanolaminephosphotransferase 1 (CEPT1, Q9Y6K0); Choline kinase alpha (CHKA, P35790); Choline-phosphate cytidylyltransferase A (PCYT1A, P49585)

Metabolites
Adenosine diphosphate; Adenosine triphosphate; CDP-Choline; CDP-Ethanolamine; Carbon dioxide; Choline; Cytidine monophosphate; Cytidine triphosphate; DG(11M5/11D3/0:0); Ethanolamine; Hydrogen Ion; O-Phosphoethanolamine; PC(11M5/11D3); PE(11M5/11D3); PE-NMe(11M5/11D3); PE-NMe2(11M5/11D3); PS(11M5/11D3); Phosphorylcholine; Pyrophosphate; S-Adenosylhomocysteine; S-Adenosylmethionine

References
PMID 19915674, PMID 22791820, PMID 10893425, PMID 24387990, PMID 24387991, PMID 7918629, PMID 9083101, PMID 14702039

Pathway: Phosphatidylcholine Biosynthesis PC(11M5/11D3) (SMP0030295, PW031177)